MK-11 (cpd25797) in ModelSEED biochemistry

formula C66H96O2, charge 0, mass 920.0; SMILES CC(C)=CCC/C(C)=C/CC/C(C)=C/CC/C(C)=C/CC/C(C)=C/CC/C(C)=C/CC/C(C)=C/CC/C(C)=C/CC/C(C)=C/CC/C(C)=C/CC/C(C)=C/CC1=C(C)C(=O)c2ccccc2C1=O; InChIKey YYDMANIEKFAEJC-RYZSZPJESA-N

Synonyms: MK11; menaquinone-11

MetaCyc CPD-9723

Formed in:
- Acceptor + MKH2-11 <=> MK-11 + Donor-H2 (rxn21446)
Consumed in:
- NADPH + H+ + MK-11 <=> NADP + MKH2-11 (rxn36818, EC 1.6.5.2)
- NADH + H+ + MK-11 <=> NAD + MKH2-11 (rxn36819, EC 1.6.5.2)